dammaradiene synthase
Rhea reaction RHEA:31023

Enzyme classification: EC 5.4.99.37, dammaradiene synthase
Equation: squalene = dammara-20,24-diene
Left side:
- squalene: CHEBI:15440; formula C30H50, charge 0; SMILES CC(C)=CCC/C(C)=C/CC/C(C)=C/CC/C=C(\C)CC/C=C(\C)CCC=C(C)C
Right side:
- dammara-20,24-diene: CHEBI:62447; formula C30H50, charge 0; SMILES C=C(CCC=C(C)C)[C@H]1CC[C@]2(C)[C@@H]1CC[C@@H]1[C@@]3(C)CCCC(C)(C)[C@@H]3CC[C@]12C
Reaction SMILES (left to right): CC(C)=CCC/C(C)=C/CC/C(C)=C/CC/C=C(\C)CC/C=C(\C)CCC=C(C)C>>[H][C@]12CC[C@@]3([H])[C@@](C)(CC[C@]3([H])C(=C)CCC=C(C)C)[C@]1(C)CC[C@@]1([H])C(C)(C)CCC[C@]21C
Status: approved, chemically balanced.
Cross-references: MetaCyc RXN-9895; KEGG R09712

Enzymes curated in Swiss-Prot (1 proteins, 1 organisms):
- Dryopteris crassirhizoma (Thick stemmed wood fern): DCD, Dammaradiene synthase (B3Y522; experimental; PMID:18790509)

Literature: PMID:37416896, PMID:18790509
